# Dystrophin glycoprotein complex, skeletal muscle variant
Organism: Homo sapiens
Complex Portal accession: CPX-2424

A plasma membrane transmembrane complex that links the actin cytoskeleton to the extracellular matrix. In skeletal muscle, it limits mechanical damage during contraction and thus prevents muscle degeneration. The complex also functions as a scaffold for proteins involved in signaling such as neuronal nitric oxide synthase (NOS1, P29475).

Properties: In skeletal muscle, the N-terminal actin-binding domain and specific spectrin repeats in the central rod of dystrophin bind to costamere F-actin. The cysteine-rich region and the C terminus of dystrophin establish the link with the DGC through binding to DAG1 beta chain and DTNA (Q9Y4J8-3), respectively. The DAG1 beta chain binds to the extracellular DAG1 alpha chain, which may then link to LAMA2 (P24043) along the sarcolemma. In addition, DAG1 beta chain associates with SGCD by which the sarcoglycan–sarcospan complex is stabilized at the sarcolemma. The dystrophin glycoprotein complex can bind four syntrophins (SNTA1 and/or SNTB1), which in turn recruit sodium channels and signaling molecules, such as NOS1, via their PDZ domains. NOS1 can also associate with dystrophin directly via its spectrin-like repeats

Gene Ontology: plasma membrane (GO:0005886); dystrophin-associated glycoprotein complex (GO:0016010); structural constituent of muscle (GO:0008307)

Components:
1. DMD (Dystrophin, UniProt P11532-1)
2. SGCG (Gamma-sarcoglycan, UniProt Q13326)
3. SNTA1 (Alpha-1-syntrophin, UniProt Q13424)
4. SNTB1 (Beta-1-syntrophin, UniProt Q13884)
5. DAG1 processed chain (Dystroglycan 1, UniProt Q14118-PRO_0000021065)
6. DAG1 processed chain (Dystroglycan 1, UniProt Q14118-PRO_0000021066)
7. SSPN (Sarcospan, UniProt Q14714)
8. SGCB (Beta-sarcoglycan, UniProt Q16585)
9. SGCA (Alpha-sarcoglycan, UniProt Q16586)
10. SGCD (Delta-sarcoglycan, UniProt Q92629)
11. DTNA (Dystrobrevin alpha, UniProt Q9Y4J8-3)

PDB structures: 1EG4
Evidence: biological system reconstruction evidence based on inference from background scientific knowledge used in manual assertion (ECO:0005547)
References: PMID 19899002, PMID 29068540